MBD6 (methyl-CpG binding domain protein 6)
Signalling relations curated in SPIKE. Organism: Homo sapiens.

- Interacts with: DUSP12 (IP) [PMID 16169070, 16713569]